Curated chemical-gene interactions, Comparative Toxicogenomics Database
Organism: Mus musculus

Interactions in context:
- CDIPT protein results in increased chemical synthesis of the compound (PMID 2579070)
- CDIPT protein results in increased metabolism of the compound (PMID 2579070)
- delta-hexachlorocyclohexane inhibits the reaction [CDIPT protein results in increased chemical synthesis of the compound] (PMID 2579070)
- Inositol promotes the reaction [CDIPT protein results in increased metabolism of the compound] (PMID 2579070)
- [Inositol promotes the reaction [CDIPT protein results in increased metabolism of the compound]] which results in increased abundance of Cytidine Monophosphate (PMID 2579070)

Compound: Cytidine Diphosphate Diglycerides (MeSH D003567)
